EC 4.1.1.24: aminobenzoate decarboxylase

Other names: aminobenzoate carboxy-lyase
Class: Lyases (EC 4.-.-.-) > Carbon-carbon lyases (EC 4.1.-.-) > Carboxy-lyases (EC 4.1.1.-)
Reaction catalysed:
- 4-aminobenzoate + H(+) = aniline + CO2
- anthranilate + H(+) = aniline + CO2
Rhea reactions: 4-aminobenzoate + H(+) = aniline + CO2 (RHEA:24200); anthranilate + H(+) = aniline + CO2 (RHEA:24730)
